Pathway figure: Bi-directional regulation functions of lanthanum-substituted layered double hydroxide nanohybrid scaffolds via activating osteogenesis and inhibiting osteoclastogenesis for osteoporotic bone regeneration
Paper: Bi-directional regulation functions of lanthanum-substituted layered double hydroxide nanohybrid scaffolds via activating osteogenesis and inhibiting osteoclastogenesis for osteoporotic bone regeneration. Min Chu, et al. Theranostics. 2021;11(14):6717-6734. PMC8171081, SF1

Caption: Illustration of the biological effects of La-LDH scaffolds. The functional scaffolds promote osteogenic differentiation of rBMSCs-OVX by activating Wnt/β-catenin pathway, and suppress RANKL-induced osteoclastogenesis by inhibiting NF‐κB signaling pathway.
